Pathway figure: Phosphoribosyltransferases and Their Roles in Plant Development and Abiotic Stress Response
Paper: Phosphoribosyltransferases and Their Roles in Plant Development and Abiotic Stress Response. Ye Liu, et al. Int J Mol Sci. 2023 Jul;24(14):11828. PMC10380321, F5

Caption: Class Ⅳ PRTase in the histidine biosynthesis pathway regulates plant growth and development. Class Ⅳ PRTase ATP–PRT regulates chloroplast development and plant growth under nutrient-adequate conditions by influencing intracellular His level and AMP/ATP metabolism. ATP–PRT is represented by a square box, and other proteins are represented by round boxes. Solid arrows indicate direct interactions or one-step reactions, and dashed arrows indicate indirect interactions, multistep reactions, or transmembrane transport. Abbreviations for proteins are as follows: Arabidopsis histidine kinase (AHK), Arabidopsis response regulator (ARR), target of rapamycin (TOR), ATP phosphoribosyltransferase (ATP–PRT). Abbreviations for metabolites are shown in the Abbreviations list.
